One subsystem of Cardiac mitochondrion model, a genome-scale metabolic model of Homo sapiens: 15 reactions.
The model file names no subsystems; reactions are grouped by the subsystem or pathway that their identifiers have in BiGG, VMH, KEGG or MetaCyc, so a group may be only a fragment of its pathway.

reaction | equation | compartment | EC | gene rule | PMID
Carnitine O-palmitoyltransferase | L-Carnitine + Palmitoyl-CoA (n-C16:0CoA) → Coenzyme A + L-Palmitoylcarnitine | cytosol | 2.3.1.21 | - | -
C160 transport into the mitochondria | L-Palmitoylcarnitine [cytosol] → L-Palmitoylcarnitine [mitochondrion] | several | - | - | -
C160 transport into the mitochondria | Coenzyme A + L-Palmitoylcarnitine → L-Carnitine + Palmitoyl-CoA (n-C16:0CoA) | mitochondrion | 2.3.1.21 | - | -
Carnitine O-stearoyl transferase | L-Carnitine + Stearoyl-CoA (n-C18:0CoA) → Coenzyme A + Stearoylcarnitine | cytosol | - | - | -
C180 transport into the mitochondria | Stearoylcarnitine [cytosol] → Stearoylcarnitine [mitochondrion] | several | - | - | -
Carnitine O-stearoyl transferase | Coenzyme A + Stearoylcarnitine → L-Carnitine + Stearoyl-CoA (n-C18:0CoA) | mitochondrion | - | - | -
Carnitine octadecenoyl transferase | L-Carnitine + Octadecenoyl-CoA (n-C18:1CoA) → Coenzyme A + Octadecenoyl carnitine | cytosol | - | - | -
C181 transport into the mitochondria | Octadecenoyl carnitine [cytosol] → Octadecenoyl carnitine [mitochondrion] | several | - | - | -
Carnitine octadecenoyl transferase | Coenzyme A + Octadecenoyl carnitine → L-Carnitine + Octadecenoyl-CoA (n-C18:1CoA) | mitochondrion | - | - | -
Carnitine C20:4 transferase | C20:4-CoA + L-Carnitine → C20:4 carnitine + Coenzyme A | cytosol | - | - | -
Arachidonic acid transport into the mitochondria | C20:4 carnitine [cytosol] → C20:4 carnitine [mitochondrion] | several | - | - | -
Arachidonic acid transport into the mitochondria | C20:4 carnitine + Coenzyme A → C20:4-CoA + L-Carnitine | mitochondrion | - | - | -
Carnitine C22:6 transferase | Cervonyl coenzyme A + L-Carnitine → Cervonyl carnitine + Coenzyme A | cytosol | - | - | -
C226 transport into the mitochondria | Cervonyl carnitine [cytosol] → Cervonyl carnitine [mitochondrion] | several | - | - | -
C226 transport into the mitochondria | Cervonyl carnitine + Coenzyme A → Cervonyl coenzyme A + L-Carnitine | mitochondrion | - | - | -

Subsystem: Carnitine shuttle